Regulon: LiuR regulon
Organism: Sinorhizobium meliloti 1021
Source: RegPrecise 3
Regulator type: Transcription factor
Regulation mode: repressor
Size: 19 genes in 10 operons
Method: comparative genomics reconstruction; positions are relative to the first gene's start codon
Biological process: Branched-chain amino acid degradation
Regulator family: MerR
Regulator locus tag: SMc01260
Regulog: LiuR - Rhizobiales

Regulated operons:
- PF03060. Sites: TTTGACGTTTACGAGAAC at -45 (score 5.4); GTTTACGAGAACGTCAAA at -39 (score 4.7). Genes: PF03060 (SMc02150): Dioxygenases related to 2-nitropropane dioxygenase.
- acdH2-echH. Site: GTTGACGTTCACGTAAAA at -73 (score 5.9). Genes: acdH2 (SMc00977): Acyl-CoA dehydrogenase (EC 1.3.99.3); echH (SMc00976): Enoyl-CoA hydratase (EC 4.2.1.17).
- SMc00041. Sites: ATTTACCTTGACGTTAAC at -44 (score 5); CTTGACGTTAACGTCAAA at -38 (score 5.4). Genes: SMc00041: hypothetical protein.
- acdH-acdA-acdB. Sites: TTTGACGTTTACGCAAAC at -135 (score 6.3); GTTTACGCAAACGTCAAA at -129 (score 4.6). Genes: acdH (SMc02229): Acyl-CoA dehydrogenase (EC 1.3.99.3); acdA (SMc02228): 3-ketoacyl-CoA thiolase (EC 2.3.1.16) @ Acetyl-CoA acetyltransferase (EC 2.3.1.9); acdB (SMc02227): Enoyl-CoA hydratase [isoleucine degradation] (EC 4.2.1.17) / 3-hydroxyacyl-CoA dehydrogenase (EC 1.1.1.35) / 3-hydroxybutyryl-CoA epimerase (EC 5.1.2.3).
- mdh-sucC-sucD-sucA-sucB. Site: TCTTACGTTTACGTAAGA at -164 (score 6). Genes: mdh (SMc02479): Malate dehydrogenase (EC 1.1.1.37); sucC (SMc02480): Succinyl-CoA ligase [ADP-forming] beta chain (EC 6.2.1.5); sucD (SMc02481): Succinyl-CoA ligase [ADP-forming] alpha chain (EC 6.2.1.5); sucA (SMc02482): 2-oxoglutarate dehydrogenase E1 component (EC 1.2.4.2); sucB (SMc02483): Dihydrolipoamide succinyltransferase component (E2) of 2-oxoglutarate dehydrogenase complex (EC 2.3.1.61).
- etfB-etfA-hbdA. Site: TTTTACCTGTACGTAAAC at -187 (score 5.7). Genes: etfB (SMc00729): Electron transfer flavoprotein, beta subunit; etfA (SMc00728): Electron transfer flavoprotein, alpha subunit; hbdA (SMc00727): 3-hydroxybutyryl-CoA dehydrogenase (EC 1.1.1.157).
- PF09917. Site: ATTTACCTTTACGTACGC at -148 (score 5.2). Genes: PF09917 (SMc02391): Protein of unknown function, PF09917.
- fadD. Site: GTTGACGTTTACGTCAAA at -147 (score 6.1). Genes: fadD (SMc02162): Long-chain-fatty-acid--CoA ligase (EC 6.2.1.3).
- etfD. Sites: GTTTACGTTTACGTTCAG at -163 (score 5.3); GTTTACGTTCAGGTAACA at -157 (score 4.6). Genes: etfD (SMc02377): Electron transfer flavoprotein-ubiquinone oxidoreductase (EC 1.5.5.1).
- liuR1. Site: TTTGACTTTTACGTCAAA at -58 (score 5.6). Genes: liuR1 (SMc01260): Predicted transcriptional regulator LiuR of leucine degradation pathway, MerR family.
